L-tryptophan biosynthesis in Bradyrhizobium sp. (strain BTAi1 / ATCC BAA-1182)

Class: Amino-acid biosynthesis

Sub-pathway: L-tryptophan from chorismate
Step 2 of 5: Anthranilate phosphoribosyltransferase, gene trpD (BBta_4482), UniProt A5EK24, EC 2.4.2.18
  N-(5-phospho-beta-D-ribosyl)anthranilate + diphosphate = 5-phospho-alpha-D-ribose 1-diphosphate + anthranilate [RHEA:11768]
  Cofactors: Mg(2+)
  Function: Catalyzes the transfer of the phosphoribosyl group of 5-phosphorylribose-1-pyrophosphate (PRPP) to anthranilate to yield N-(5'-phosphoribosyl)-anthranilate (PRA).
  Evidence for the pathway: by sequence model
Step 3 of 5: N-(5'-phosphoribosyl)anthranilate isomerase, gene trpF (BBta_0098), UniProt A5E8A5, EC 5.3.1.24
  N-(5-phospho-beta-D-ribosyl)anthranilate = 1-(2-carboxyphenylamino)-1-deoxy-D-ribulose 5-phosphate [RHEA:21540]
  Evidence for the pathway: by sequence model
Step 4 of 5: Indole-3-glycerol phosphate synthase, gene trpC (BBta_4483), UniProt A5EK25, EC 4.1.1.48
  1-(2-carboxyphenylamino)-1-deoxy-D-ribulose 5-phosphate + H(+) = (1S,2R)-1-C-(indol-3-yl)glycerol 3-phosphate + CO2 + H2O [RHEA:23476]
  Evidence for the pathway: by sequence model
Step 5 of 5: Tryptophan synthase beta chain, gene trpB (BBta_0097), UniProt A5E8A4, EC 4.2.1.20
  (1S,2R)-1-C-(indol-3-yl)glycerol 3-phosphate + L-serine = D-glyceraldehyde 3-phosphate + L-tryptophan + H2O [RHEA:10532]
  Cofactors: pyridoxal 5'-phosphate
  Function: The beta subunit is responsible for the synthesis of L-tryptophan from indole and L-serine.
  Evidence for the pathway: by sequence model
